Organism: Escherichia coli K-12 MG1655
EC: 1.1.1.60
General function: Involved in 3-hydroxyisobutyrate dehydrogenase activity
Specific function: (R)-glycerate + NAD(P)(+) = 2-hydroxy-3- oxopropanoate + NAD(P)H

Pathways:
glycolate and glyoxylate degradation (PW000827); glycolate and glyoxylate degradation II (PW002021); Glyoxylate and dicarboxylate metabolism (ec00630); Metabolic pathways (eco01100)

Metabolites:
Glyceric acid; Hydrogen ion; NAD; NADH; NADP; NADPH; Tartronate semialdehyde

Gene Ontology:
Function: 2-hydroxy-3-oxopropionate reductase activity; 3-hydroxyisobutyrate dehydrogenase activity; binding; catalytic activity; coenzyme binding; cofactor binding; oxidoreductase activity; oxidoreductase activity, acting on CH-OH group of donors; oxidoreductase activity, acting on the CH-OH group of donors, NAD or NADP as acceptor; phosphogluconate dehydrogenase (decarboxylating) activity
Process: alcohol metabolic process; branched chain family amino acid metabolic process; cellular aldehyde metabolic process; cellular amino acid and derivative metabolic process; cellular amino acid metabolic process; cellular metabolic process; glucose catabolic process; glucose metabolic process; glyoxylate metabolic process; hexose metabolic process; metabolic process; monosaccharide metabolic process; oxidation reduction; pentose-phosphate shunt; small molecule metabolic process; valine metabolic process

References:
PMID 9278503, PMID 10601204, PMID 16738553

Protein: 2-hydroxy-3-oxopropionate reductase_ (glxR, b0509, UniProt P77161); also called Tartronate semialdehyde reductase, TSAR